FadR regulon
Shewanella sp ANA-3, RegPrecise 3

Biological process: Fatty acid degradation
Effector: Palmitoyl-CoA; Oleoyl-CoA
Regulator family: GntR/Others
Regulator locus tag: Shewana3_1635
Regulog: FadR - Shewanellaceae
Regulator type: Transcription factor
Regulation mode: repressor (activator)
Size: 7 genes in 6 operons
Method: comparative genomics reconstruction; positions are relative to the first gene's start codon

Regulated operons:
- SO4716. Site: AACTGGCCAGACCTGTT at -92 (score 5.3). Genes: SO4716 (Shewana3_4074): Acetyltransferase, GNAT family.
- fadI-fadJ. Site: TAATGGTCAGACCTGTT at -113 (score 5.2). Genes: fadI (Shewana3_1460): FadI component of anaerobic fatty acid oxidation complex; fadJ (Shewana3_1461): FadJ component of anaerobic fatty acid oxidation complex.
- fadL. Sites: ATCTGGCCCGACCATTC at -196 (score 4.8); ATCTGGTCGGACTTGTT at -125 (score 5.1). Genes: fadL (Shewana3_1450): Long-chain fatty acid transport protein.
- SO0572. Site: TTCTGGCCTGACCAGTA at -29 (score 4.9). Genes: SO0572 (Shewana3_0572): Enoyl-CoA hydratase (EC 4.2.1.17).
- fadR. Site: CTCTGGTATGATCAGTG at -53 (score 3.4). Genes: fadR (Shewana3_1635): Transcriptional regulator for fatty acid degradation FadR, GntR family.
- fadE. Site: CACAGGTCAGACCACAA at -94 (score 4.2). Genes: fadE (Shewana3_2323): Acyl-CoA dehydrogenase, short-chain specific (EC 1.3.99.2).
